copZ to copA operon
Bacillus subtilis 168, SubtiWiki

Genes in order:
1. copZ (BSU_33510): copper transport protein, metallochaperone
2. copA (BSU_33500): copper transporting ATPase

Repressed by: csoR
Sigma factor: sigA
